Type: protein
Organism: Homo sapiens

Curated causal relations that act on it:
1. NMUR2 (Neuromedin-U receptor 2) up-regulates the activity of [this protein] by binding.
  Evidence (PMID 31160049; Homo sapiens, HEK-293A cell; GPCR-Ga dataset): Here we systematically quantified ligand-induced interactions between 148 GPCRs and all 11 unique G alpha subunit C-termini. For each receptor, we probed chimeric G alpha subunit activation via a transforming growth factor-alpha (TGF alpha) shedding response in HEK293 cells lacking endogenous Gq/11- and G12/13- signaling.   We defined positive coupling if any member of the subfamily scored LogRAi ≥ -1 and negative coupling if all of the members scored LogRAi < -1 (Figure 3A-B). ROC analysis gives AUC = 0.78 (Figure S4A) when considering high-confidence known coupling data and suggested a threshold of LogRAi ≥ -1.0 for defining true couplings.   The score associated to this interaction has a LogRAi ≥ -1.0.
2. NPFFR1 (Neuropeptide FF receptor 1) up-regulates the activity of [this protein] by binding.
  Evidence (PMID 37742189; Homo sapiens, HEK-293A cell; Subtype(s): G15; Source: Bouvier, Martemyanov; Cell line: HEK293T (Bouvier, Martemyanov); % of 1' G protein subtype (GproteinDb merged): 39%): Here, we quantitatively measure the enzymatic activity of GPCRs in living cells and reveal the G protein selectivity of 124 GPCRs with the exact rank order of their G protein preference. Using this information, we establish a classification of GPCRs by functional selectivity, discover the existence of a G12/13-coupled receptor, G15-coupled receptors, and a variety of subclasses for Gi/o-, Gq-, and Gs-coupled receptors, culminating in development of the predictive algorithm of G protein selectivity.
  Evidence (PMID 35302493; Homo sapiens, HEK-293A cell; Subtype(s): G15; Source: Bouvier, Martemyanov; Cell line: HEK293T (Bouvier, Martemyanov); % of 1' G protein subtype (GproteinDb merged): 39%): This study describes the development and validation of a genetically encoded ebBRET-based biosensor platform allowing live-cell mapping of GPCR-G protein coupling preferences covering 12 heterotrimeric G proteins. Profiling of 100 therapeutically relevant human GPCRs resulted in 1500 pathway-specific concentration-response curves and revealed a great diversity of coupling profiles ranging from exquisite selectivity to broad promiscuity.In our dataset, which is the first using unmodified GPCRs and Gα proteins (except for Gs), 29% of the receptors coupled to only one family, whereas others displayed more promiscuity by coupling to 2, 3, or 4 families (36%, 25%, and 10%, respectively).
3. NTSR1 (Neurotensin receptor type 1) up-regulates the activity of [this protein] by binding.
  Evidence (PMID 37742189; Homo sapiens, HEK-293A cell; Subtype(s): G15; Source: Martemyanov, Roth; Cell line: HEK293T (Martemyanov, Roth); % of 1' G protein subtype (GproteinDb merged): 60%): Here, we quantitatively measure the enzymatic activity of GPCRs in living cells and reveal the G protein selectivity of 124 GPCRs with the exact rank order of their G protein preference. Using this information, we establish a classification of GPCRs by functional selectivity, discover the existence of a G12/13-coupled receptor, G15-coupled receptors, and a variety of subclasses for Gi/o-, Gq-, and Gs-coupled receptors, culminating in development of the predictive algorithm of G protein selectivity.
4. OPRD1 (Delta-type opioid receptor) up-regulates the activity of [this protein] by binding.
  Evidence (PMID 37742189; Homo sapiens, HEK-293A cell; Subtype(s): G15; Source: Bouvier, Martemyanov; Cell line: HEK293T (Bouvier, Martemyanov); % of 1' G protein subtype (GproteinDb merged): 36%): Here, we quantitatively measure the enzymatic activity of GPCRs in living cells and reveal the G protein selectivity of 124 GPCRs with the exact rank order of their G protein preference. Using this information, we establish a classification of GPCRs by functional selectivity, discover the existence of a G12/13-coupled receptor, G15-coupled receptors, and a variety of subclasses for Gi/o-, Gq-, and Gs-coupled receptors, culminating in development of the predictive algorithm of G protein selectivity.
  Evidence (PMID 35302493; Homo sapiens, HEK-293A cell; Subtype(s): G15; Source: Bouvier, Martemyanov; Cell line: HEK293T (Bouvier, Martemyanov); % of 1' G protein subtype (GproteinDb merged): 36%): This study describes the development and validation of a genetically encoded ebBRET-based biosensor platform allowing live-cell mapping of GPCR-G protein coupling preferences covering 12 heterotrimeric G proteins. Profiling of 100 therapeutically relevant human GPCRs resulted in 1500 pathway-specific concentration-response curves and revealed a great diversity of coupling profiles ranging from exquisite selectivity to broad promiscuity.In our dataset, which is the first using unmodified GPCRs and Gα proteins (except for Gs), 29% of the receptors coupled to only one family, whereas others displayed more promiscuity by coupling to 2, 3, or 4 families (36%, 25%, and 10%, respectively).
5. OPRK1 (Kappa-type opioid receptor) up-regulates the activity of [this protein] by binding.
  Evidence (PMID 35302493; Homo sapiens, HEK-293A cell; Subtype(s): G15; Source: Bouvier; Cell line: HEK293T (Bouvier); % of 1' G protein subtype (GproteinDb merged): 37%): This study describes the development and validation of a genetically encoded ebBRET-based biosensor platform allowing live-cell mapping of GPCR-G protein coupling preferences covering 12 heterotrimeric G proteins. Profiling of 100 therapeutically relevant human GPCRs resulted in 1500 pathway-specific concentration-response curves and revealed a great diversity of coupling profiles ranging from exquisite selectivity to broad promiscuity.In our dataset, which is the first using unmodified GPCRs and Gα proteins (except for Gs), 29% of the receptors coupled to only one family, whereas others displayed more promiscuity by coupling to 2, 3, or 4 families (36%, 25%, and 10%, respectively).
6. OPRL1 (Nociceptin receptor) up-regulates the activity of [this protein] by binding.
  Evidence (PMID 37742189; Homo sapiens, HEK-293A cell; Subtype(s): G15; Source: Bouvier, Martemyanov; Cell line: HEK293T (Bouvier, Martemyanov); % of 1' G protein subtype (GproteinDb merged): 42%): Here, we quantitatively measure the enzymatic activity of GPCRs in living cells and reveal the G protein selectivity of 124 GPCRs with the exact rank order of their G protein preference. Using this information, we establish a classification of GPCRs by functional selectivity, discover the existence of a G12/13-coupled receptor, G15-coupled receptors, and a variety of subclasses for Gi/o-, Gq-, and Gs-coupled receptors, culminating in development of the predictive algorithm of G protein selectivity.
  Evidence (PMID 35302493; Homo sapiens, HEK-293A cell; Subtype(s): G15; Source: Bouvier, Martemyanov; Cell line: HEK293T (Bouvier, Martemyanov); % of 1' G protein subtype (GproteinDb merged): 42%): This study describes the development and validation of a genetically encoded ebBRET-based biosensor platform allowing live-cell mapping of GPCR-G protein coupling preferences covering 12 heterotrimeric G proteins. Profiling of 100 therapeutically relevant human GPCRs resulted in 1500 pathway-specific concentration-response curves and revealed a great diversity of coupling profiles ranging from exquisite selectivity to broad promiscuity.In our dataset, which is the first using unmodified GPCRs and Gα proteins (except for Gs), 29% of the receptors coupled to only one family, whereas others displayed more promiscuity by coupling to 2, 3, or 4 families (36%, 25%, and 10%, respectively).
7. OPRM1 (Mu-type opioid receptor) up-regulates the activity of [this protein] by binding.
  Evidence (PMID 35302493; Homo sapiens, HEK-293A cell; Subtype(s): G15; Source: Bouvier; Cell line: HEK293T (Bouvier); % of 1' G protein subtype (GproteinDb merged): 32%): This study describes the development and validation of a genetically encoded ebBRET-based biosensor platform allowing live-cell mapping of GPCR-G protein coupling preferences covering 12 heterotrimeric G proteins. Profiling of 100 therapeutically relevant human GPCRs resulted in 1500 pathway-specific concentration-response curves and revealed a great diversity of coupling profiles ranging from exquisite selectivity to broad promiscuity.In our dataset, which is the first using unmodified GPCRs and Gα proteins (except for Gs), 29% of the receptors coupled to only one family, whereas others displayed more promiscuity by coupling to 2, 3, or 4 families (36%, 25%, and 10%, respectively).
8. OXTR (Oxytocin receptor) up-regulates the activity of [this protein] by binding.
  Evidence (PMID 37742189; Homo sapiens, HEK-293A cell; Subtype(s): G15; Source: Bouvier, Martemyanov; Cell line: HEK293T (Bouvier, Martemyanov); % of 1' G protein subtype (GproteinDb merged): 56%): Here, we quantitatively measure the enzymatic activity of GPCRs in living cells and reveal the G protein selectivity of 124 GPCRs with the exact rank order of their G protein preference. Using this information, we establish a classification of GPCRs by functional selectivity, discover the existence of a G12/13-coupled receptor, G15-coupled receptors, and a variety of subclasses for Gi/o-, Gq-, and Gs-coupled receptors, culminating in development of the predictive algorithm of G protein selectivity.
  Evidence (PMID 35302493; Homo sapiens, HEK-293A cell; Subtype(s): G15; Source: Bouvier, Martemyanov; Cell line: HEK293T (Bouvier, Martemyanov); % of 1' G protein subtype (GproteinDb merged): 56%): This study describes the development and validation of a genetically encoded ebBRET-based biosensor platform allowing live-cell mapping of GPCR-G protein coupling preferences covering 12 heterotrimeric G proteins. Profiling of 100 therapeutically relevant human GPCRs resulted in 1500 pathway-specific concentration-response curves and revealed a great diversity of coupling profiles ranging from exquisite selectivity to broad promiscuity.In our dataset, which is the first using unmodified GPCRs and Gα proteins (except for Gs), 29% of the receptors coupled to only one family, whereas others displayed more promiscuity by coupling to 2, 3, or 4 families (36%, 25%, and 10%, respectively).
9. P2RY1 (P2Y purinoceptor 1) up-regulates the activity of [this protein] by binding.
  Evidence (PMID 31160049; Homo sapiens, HEK-293A cell; GPCR-Ga dataset): Here we systematically quantified ligand-induced interactions between 148 GPCRs and all 11 unique G alpha subunit C-termini. For each receptor, we probed chimeric G alpha subunit activation via a transforming growth factor-alpha (TGF alpha) shedding response in HEK293 cells lacking endogenous Gq/11- and G12/13- signaling.   We defined positive coupling if any member of the subfamily scored LogRAi ≥ -1 and negative coupling if all of the members scored LogRAi < -1 (Figure 3A-B). ROC analysis gives AUC = 0.78 (Figure S4A) when considering high-confidence known coupling data and suggested a threshold of LogRAi ≥ -1.0 for defining true couplings.   The score associated to this interaction has a LogRAi ≥ -1.0.
10. P2RY13 (P2Y purinoceptor 13) up-regulates the activity of [this protein] by binding.
  Evidence (PMID 31160049; Homo sapiens, HEK-293A cell; GPCR-Ga dataset): Here we systematically quantified ligand-induced interactions between 148 GPCRs and all 11 unique G alpha subunit C-termini. For each receptor, we probed chimeric G alpha subunit activation via a transforming growth factor-alpha (TGF alpha) shedding response in HEK293 cells lacking endogenous Gq/11- and G12/13- signaling.   We defined positive coupling if any member of the subfamily scored LogRAi ≥ -1 and negative coupling if all of the members scored LogRAi < -1 (Figure 3A-B). ROC analysis gives AUC = 0.78 (Figure S4A) when considering high-confidence known coupling data and suggested a threshold of LogRAi ≥ -1.0 for defining true couplings.   The score associated to this interaction has a LogRAi ≥ -1.0.
11. P2RY2 (P2Y purinoceptor 2) up-regulates the activity of [this protein] by binding.
  Evidence (PMID 31160049; Homo sapiens, HEK-293A cell; GPCR-Ga dataset): Here we systematically quantified ligand-induced interactions between 148 GPCRs and all 11 unique G alpha subunit C-termini. For each receptor, we probed chimeric G alpha subunit activation via a transforming growth factor-alpha (TGF alpha) shedding response in HEK293 cells lacking endogenous Gq/11- and G12/13- signaling.   We defined positive coupling if any member of the subfamily scored LogRAi ≥ -1 and negative coupling if all of the members scored LogRAi < -1 (Figure 3A-B). ROC analysis gives AUC = 0.78 (Figure S4A) when considering high-confidence known coupling data and suggested a threshold of LogRAi ≥ -1.0 for defining true couplings.   The score associated to this interaction has a LogRAi ≥ -1.0.
  Evidence (PMID 35302493; Homo sapiens, HEK-293A cell; Subtype(s): G15; Source: Bouvier; Cell line: HEK293T (Bouvier); % of 1' G protein subtype (GproteinDb merged): 100%): This study describes the development and validation of a genetically encoded ebBRET-based biosensor platform allowing live-cell mapping of GPCR-G protein coupling preferences covering 12 heterotrimeric G proteins. Profiling of 100 therapeutically relevant human GPCRs resulted in 1500 pathway-specific concentration-response curves and revealed a great diversity of coupling profiles ranging from exquisite selectivity to broad promiscuity.In our dataset, which is the first using unmodified GPCRs and Gα proteins (except for Gs), 29% of the receptors coupled to only one family, whereas others displayed more promiscuity by coupling to 2, 3, or 4 families (36%, 25%, and 10%, respectively).
12. P2RY4 (P2Y purinoceptor 4) up-regulates the activity of [this protein] by binding.
  Evidence (PMID 31160049; Homo sapiens, HEK-293A cell; GPCR-Ga dataset): Here we systematically quantified ligand-induced interactions between 148 GPCRs and all 11 unique G alpha subunit C-termini. For each receptor, we probed chimeric G alpha subunit activation via a transforming growth factor-alpha (TGF alpha) shedding response in HEK293 cells lacking endogenous Gq/11- and G12/13- signaling.   We defined positive coupling if any member of the subfamily scored LogRAi ≥ -1 and negative coupling if all of the members scored LogRAi < -1 (Figure 3A-B). ROC analysis gives AUC = 0.78 (Figure S4A) when considering high-confidence known coupling data and suggested a threshold of LogRAi ≥ -1.0 for defining true couplings.   The score associated to this interaction has a LogRAi ≥ -1.0.
13. P2RY6 (P2Y purinoceptor 6) up-regulates the activity of [this protein] by binding.
  Evidence (PMID 31160049; Homo sapiens, HEK-293A cell; GPCR-Ga dataset): Here we systematically quantified ligand-induced interactions between 148 GPCRs and all 11 unique G alpha subunit C-termini. For each receptor, we probed chimeric G alpha subunit activation via a transforming growth factor-alpha (TGF alpha) shedding response in HEK293 cells lacking endogenous Gq/11- and G12/13- signaling.   We defined positive coupling if any member of the subfamily scored LogRAi ≥ -1 and negative coupling if all of the members scored LogRAi < -1 (Figure 3A-B). ROC analysis gives AUC = 0.78 (Figure S4A) when considering high-confidence known coupling data and suggested a threshold of LogRAi ≥ -1.0 for defining true couplings.   The score associated to this interaction has a LogRAi ≥ -1.0.
14. PTGDR (Prostaglandin D2 receptor) up-regulates the activity of [this protein] by binding.
  Evidence (PMID 37742189; Homo sapiens, HEK-293A cell; Subtype(s): G15; Source: Martemyanov; Cell line: HEK293T (Martemyanov); % of 1' G protein subtype (GproteinDb merged): 22%): Here, we quantitatively measure the enzymatic activity of GPCRs in living cells and reveal the G protein selectivity of 124 GPCRs with the exact rank order of their G protein preference. Using this information, we establish a classification of GPCRs by functional selectivity, discover the existence of a G12/13-coupled receptor, G15-coupled receptors, and a variety of subclasses for Gi/o-, Gq-, and Gs-coupled receptors, culminating in development of the predictive algorithm of G protein selectivity.
15. PTGER1 (Prostaglandin E2 receptor EP1 subtype) up-regulates the activity of [this protein] by binding.
  Evidence (PMID 35302493; Homo sapiens, HEK-293A cell; Subtype(s): G15; Source: Bouvier, Martemyanov; Cell line: HEK293T (Bouvier, Martemyanov); % of 1' G protein subtype (GproteinDb merged): 84%): This study describes the development and validation of a genetically encoded ebBRET-based biosensor platform allowing live-cell mapping of GPCR-G protein coupling preferences covering 12 heterotrimeric G proteins. Profiling of 100 therapeutically relevant human GPCRs resulted in 1500 pathway-specific concentration-response curves and revealed a great diversity of coupling profiles ranging from exquisite selectivity to broad promiscuity.In our dataset, which is the first using unmodified GPCRs and Gα proteins (except for Gs), 29% of the receptors coupled to only one family, whereas others displayed more promiscuity by coupling to 2, 3, or 4 families (36%, 25%, and 10%, respectively).
  Evidence (PMID 37742189; Homo sapiens, HEK-293A cell; Subtype(s): G15; Source: Bouvier, Martemyanov; Cell line: HEK293T (Bouvier, Martemyanov); % of 1' G protein subtype (GproteinDb merged): 84%): Here, we quantitatively measure the enzymatic activity of GPCRs in living cells and reveal the G protein selectivity of 124 GPCRs with the exact rank order of their G protein preference. Using this information, we establish a classification of GPCRs by functional selectivity, discover the existence of a G12/13-coupled receptor, G15-coupled receptors, and a variety of subclasses for Gi/o-, Gq-, and Gs-coupled receptors, culminating in development of the predictive algorithm of G protein selectivity.
16. PTGER2 (Prostaglandin E2 receptor EP2 subtype) up-regulates the activity of [this protein] by binding.
  Evidence (PMID 37742189; Homo sapiens, HEK-293A cell; Subtype(s): G15; Source: Bouvier, Martemyanov; Cell line: HEK293T (Bouvier, Martemyanov); % of 1' G protein subtype (GproteinDb merged): 31%): Here, we quantitatively measure the enzymatic activity of GPCRs in living cells and reveal the G protein selectivity of 124 GPCRs with the exact rank order of their G protein preference. Using this information, we establish a classification of GPCRs by functional selectivity, discover the existence of a G12/13-coupled receptor, G15-coupled receptors, and a variety of subclasses for Gi/o-, Gq-, and Gs-coupled receptors, culminating in development of the predictive algorithm of G protein selectivity.
  Evidence (PMID 35302493; Homo sapiens, HEK-293A cell; Subtype(s): G15; Source: Bouvier, Martemyanov; Cell line: HEK293T (Bouvier, Martemyanov); % of 1' G protein subtype (GproteinDb merged): 31%): This study describes the development and validation of a genetically encoded ebBRET-based biosensor platform allowing live-cell mapping of GPCR-G protein coupling preferences covering 12 heterotrimeric G proteins. Profiling of 100 therapeutically relevant human GPCRs resulted in 1500 pathway-specific concentration-response curves and revealed a great diversity of coupling profiles ranging from exquisite selectivity to broad promiscuity.In our dataset, which is the first using unmodified GPCRs and Gα proteins (except for Gs), 29% of the receptors coupled to only one family, whereas others displayed more promiscuity by coupling to 2, 3, or 4 families (36%, 25%, and 10%, respectively).
17. PTGER3 (Prostaglandin E2 receptor EP3 subtype) up-regulates the activity of [this protein] by binding.
  Evidence (PMID 37742189; Homo sapiens, HEK-293A cell; Subtype(s): G15; Source: Bouvier, Martemyanov; Cell line: HEK293T (Bouvier, Martemyanov); % of 1' G protein subtype (GproteinDb merged): 40%): Here, we quantitatively measure the enzymatic activity of GPCRs in living cells and reveal the G protein selectivity of 124 GPCRs with the exact rank order of their G protein preference. Using this information, we establish a classification of GPCRs by functional selectivity, discover the existence of a G12/13-coupled receptor, G15-coupled receptors, and a variety of subclasses for Gi/o-, Gq-, and Gs-coupled receptors, culminating in development of the predictive algorithm of G protein selectivity.
  Evidence (PMID 35302493; Homo sapiens, HEK-293A cell; Subtype(s): G15; Source: Bouvier, Martemyanov; Cell line: HEK293T (Bouvier, Martemyanov); % of 1' G protein subtype (GproteinDb merged): 40%): This study describes the development and validation of a genetically encoded ebBRET-based biosensor platform allowing live-cell mapping of GPCR-G protein coupling preferences covering 12 heterotrimeric G proteins. Profiling of 100 therapeutically relevant human GPCRs resulted in 1500 pathway-specific concentration-response curves and revealed a great diversity of coupling profiles ranging from exquisite selectivity to broad promiscuity.In our dataset, which is the first using unmodified GPCRs and Gα proteins (except for Gs), 29% of the receptors coupled to only one family, whereas others displayed more promiscuity by coupling to 2, 3, or 4 families (36%, 25%, and 10%, respectively).
18. PTGER4 (Prostaglandin E2 receptor EP4 subtype) up-regulates the activity of [this protein] by binding.
  Evidence (PMID 37742189; Homo sapiens, HEK-293A cell; Subtype(s): G15; Source: Bouvier, Martemyanov; Cell line: HEK293T (Bouvier, Martemyanov); % of 1' G protein subtype (GproteinDb merged): 47%): Here, we quantitatively measure the enzymatic activity of GPCRs in living cells and reveal the G protein selectivity of 124 GPCRs with the exact rank order of their G protein preference. Using this information, we establish a classification of GPCRs by functional selectivity, discover the existence of a G12/13-coupled receptor, G15-coupled receptors, and a variety of subclasses for Gi/o-, Gq-, and Gs-coupled receptors, culminating in development of the predictive algorithm of G protein selectivity.
  Evidence (PMID 35302493; Homo sapiens, HEK-293A cell; Subtype(s): G15; Source: Bouvier, Martemyanov; Cell line: HEK293T (Bouvier, Martemyanov); % of 1' G protein subtype (GproteinDb merged): 47%): This study describes the development and validation of a genetically encoded ebBRET-based biosensor platform allowing live-cell mapping of GPCR-G protein coupling preferences covering 12 heterotrimeric G proteins. Profiling of 100 therapeutically relevant human GPCRs resulted in 1500 pathway-specific concentration-response curves and revealed a great diversity of coupling profiles ranging from exquisite selectivity to broad promiscuity.In our dataset, which is the first using unmodified GPCRs and Gα proteins (except for Gs), 29% of the receptors coupled to only one family, whereas others displayed more promiscuity by coupling to 2, 3, or 4 families (36%, 25%, and 10%, respectively).
19. PTGFR (Prostaglandin F2-alpha receptor) up-regulates the activity of [this protein] by binding.
  Evidence (PMID 35302493; Homo sapiens, HEK-293A cell; Subtype(s): G15; Source: Bouvier; Cell line: HEK293T (Bouvier); % of 1' G protein subtype (GproteinDb merged): 100%): This study describes the development and validation of a genetically encoded ebBRET-based biosensor platform allowing live-cell mapping of GPCR-G protein coupling preferences covering 12 heterotrimeric G proteins. Profiling of 100 therapeutically relevant human GPCRs resulted in 1500 pathway-specific concentration-response curves and revealed a great diversity of coupling profiles ranging from exquisite selectivity to broad promiscuity.In our dataset, which is the first using unmodified GPCRs and Gα proteins (except for Gs), 29% of the receptors coupled to only one family, whereas others displayed more promiscuity by coupling to 2, 3, or 4 families (36%, 25%, and 10%, respectively).
20. PTH1R (Parathyroid hormone/parathyroid hormone-related peptide receptor) up-regulates the activity of [this protein] by binding.
  Evidence (PMID 37742189; Homo sapiens, HEK-293A cell; Subtype(s): G15; Source: Bouvier, Martemyanov; Cell line: HEK293T (Bouvier, Martemyanov); % of 1' G protein subtype (GproteinDb merged): 46%): Here, we quantitatively measure the enzymatic activity of GPCRs in living cells and reveal the G protein selectivity of 124 GPCRs with the exact rank order of their G protein preference. Using this information, we establish a classification of GPCRs by functional selectivity, discover the existence of a G12/13-coupled receptor, G15-coupled receptors, and a variety of subclasses for Gi/o-, Gq-, and Gs-coupled receptors, culminating in development of the predictive algorithm of G protein selectivity.
  Evidence (PMID 35302493; Homo sapiens, HEK-293A cell; Subtype(s): G15; Source: Bouvier, Martemyanov; Cell line: HEK293T (Bouvier, Martemyanov); % of 1' G protein subtype (GproteinDb merged): 46%): This study describes the development and validation of a genetically encoded ebBRET-based biosensor platform allowing live-cell mapping of GPCR-G protein coupling preferences covering 12 heterotrimeric G proteins. Profiling of 100 therapeutically relevant human GPCRs resulted in 1500 pathway-specific concentration-response curves and revealed a great diversity of coupling profiles ranging from exquisite selectivity to broad promiscuity.In our dataset, which is the first using unmodified GPCRs and Gα proteins (except for Gs), 29% of the receptors coupled to only one family, whereas others displayed more promiscuity by coupling to 2, 3, or 4 families (36%, 25%, and 10%, respectively).
21. PTH2R (Parathyroid hormone 2 receptor) up-regulates the activity of [this protein] by binding.
  Evidence (PMID 37742189; Homo sapiens, HEK-293A cell; Subtype(s): G15; Source: Martemyanov; Cell line: HEK293T (Martemyanov); % of 1' G protein subtype (GproteinDb merged): 12%): Here, we quantitatively measure the enzymatic activity of GPCRs in living cells and reveal the G protein selectivity of 124 GPCRs with the exact rank order of their G protein preference. Using this information, we establish a classification of GPCRs by functional selectivity, discover the existence of a G12/13-coupled receptor, G15-coupled receptors, and a variety of subclasses for Gi/o-, Gq-, and Gs-coupled receptors, culminating in development of the predictive algorithm of G protein selectivity.
22. S1PR1 (Sphingosine 1-phosphate receptor 1) up-regulates the activity of [this protein] by binding.
  Evidence (PMID 35302493; Homo sapiens, HEK-293A cell; Subtype(s): G15; Source: Bouvier; Cell line: HEK293T (Bouvier); % of 1' G protein subtype (GproteinDb merged): 79%): This study describes the development and validation of a genetically encoded ebBRET-based biosensor platform allowing live-cell mapping of GPCR-G protein coupling preferences covering 12 heterotrimeric G proteins. Profiling of 100 therapeutically relevant human GPCRs resulted in 1500 pathway-specific concentration-response curves and revealed a great diversity of coupling profiles ranging from exquisite selectivity to broad promiscuity.In our dataset, which is the first using unmodified GPCRs and Gα proteins (except for Gs), 29% of the receptors coupled to only one family, whereas others displayed more promiscuity by coupling to 2, 3, or 4 families (36%, 25%, and 10%, respectively).
23. SCTR (Secretin receptor) up-regulates the activity of [this protein] by binding.
  Evidence (PMID 37742189; Homo sapiens, HEK-293A cell; Subtype(s): G15; Source: Martemyanov; Cell line: HEK293T (Martemyanov); % of 1' G protein subtype (GproteinDb merged): 6%): Here, we quantitatively measure the enzymatic activity of GPCRs in living cells and reveal the G protein selectivity of 124 GPCRs with the exact rank order of their G protein preference. Using this information, we establish a classification of GPCRs by functional selectivity, discover the existence of a G12/13-coupled receptor, G15-coupled receptors, and a variety of subclasses for Gi/o-, Gq-, and Gs-coupled receptors, culminating in development of the predictive algorithm of G protein selectivity.
24. SSTR2 (Somatostatin receptor type 2) up-regulates the activity of [this protein] by binding.
  Evidence (PMID 35302493; Homo sapiens, HEK-293A cell; Subtype(s): G15; Source: Bouvier; Cell line: HEK293T (Bouvier); % of 1' G protein subtype (GproteinDb merged): 38%): This study describes the development and validation of a genetically encoded ebBRET-based biosensor platform allowing live-cell mapping of GPCR-G protein coupling preferences covering 12 heterotrimeric G proteins. Profiling of 100 therapeutically relevant human GPCRs resulted in 1500 pathway-specific concentration-response curves and revealed a great diversity of coupling profiles ranging from exquisite selectivity to broad promiscuity.In our dataset, which is the first using unmodified GPCRs and Gα proteins (except for Gs), 29% of the receptors coupled to only one family, whereas others displayed more promiscuity by coupling to 2, 3, or 4 families (36%, 25%, and 10%, respectively).
25. SSTR3 (Somatostatin receptor type 3) up-regulates the activity of [this protein] by binding.
  Evidence (PMID 37742189; Homo sapiens, HEK-293A cell; Subtype(s): G15; Source: Martemyanov; Cell line: HEK293T (Martemyanov); % of 1' G protein subtype (GproteinDb merged): 2%): Here, we quantitatively measure the enzymatic activity of GPCRs in living cells and reveal the G protein selectivity of 124 GPCRs with the exact rank order of their G protein preference. Using this information, we establish a classification of GPCRs by functional selectivity, discover the existence of a G12/13-coupled receptor, G15-coupled receptors, and a variety of subclasses for Gi/o-, Gq-, and Gs-coupled receptors, culminating in development of the predictive algorithm of G protein selectivity.
26. SSTR5 (Somatostatin receptor type 5) up-regulates the activity of [this protein] by binding.
  Evidence (PMID 37742189; Homo sapiens, HEK-293A cell; Subtype(s): G15; Source: Martemyanov; Cell line: HEK293T (Martemyanov); % of 1' G protein subtype (GproteinDb merged): 1%): Here, we quantitatively measure the enzymatic activity of GPCRs in living cells and reveal the G protein selectivity of 124 GPCRs with the exact rank order of their G protein preference. Using this information, we establish a classification of GPCRs by functional selectivity, discover the existence of a G12/13-coupled receptor, G15-coupled receptors, and a variety of subclasses for Gi/o-, Gq-, and Gs-coupled receptors, culminating in development of the predictive algorithm of G protein selectivity.
27. TACR1 (Substance-P receptor) up-regulates the activity of [this protein] by binding.
  Evidence (PMID 37742189; Homo sapiens, HEK-293A cell; Subtype(s): G15; Source: Martemyanov; Cell line: HEK293T (Martemyanov); % of 1' G protein subtype (GproteinDb merged): 4%): Here, we quantitatively measure the enzymatic activity of GPCRs in living cells and reveal the G protein selectivity of 124 GPCRs with the exact rank order of their G protein preference. Using this information, we establish a classification of GPCRs by functional selectivity, discover the existence of a G12/13-coupled receptor, G15-coupled receptors, and a variety of subclasses for Gi/o-, Gq-, and Gs-coupled receptors, culminating in development of the predictive algorithm of G protein selectivity.
28. TACR2 (Substance-K receptor) up-regulates the activity of [this protein] by binding.
  Evidence (PMID 37742189; Homo sapiens, HEK-293A cell; Subtype(s): G15; Source: Martemyanov; Cell line: HEK293T (Martemyanov); % of 1' G protein subtype (GproteinDb merged): 10%): Here, we quantitatively measure the enzymatic activity of GPCRs in living cells and reveal the G protein selectivity of 124 GPCRs with the exact rank order of their G protein preference. Using this information, we establish a classification of GPCRs by functional selectivity, discover the existence of a G12/13-coupled receptor, G15-coupled receptors, and a variety of subclasses for Gi/o-, Gq-, and Gs-coupled receptors, culminating in development of the predictive algorithm of G protein selectivity.
29. TACR3 (Neuromedin-K receptor) up-regulates the activity of [this protein] by binding.
  Evidence (PMID 37742189; Homo sapiens, HEK-293A cell; Subtype(s): G15; Source: Martemyanov; Cell line: HEK293T (Martemyanov); % of 1' G protein subtype (GproteinDb merged): 15%): Here, we quantitatively measure the enzymatic activity of GPCRs in living cells and reveal the G protein selectivity of 124 GPCRs with the exact rank order of their G protein preference. Using this information, we establish a classification of GPCRs by functional selectivity, discover the existence of a G12/13-coupled receptor, G15-coupled receptors, and a variety of subclasses for Gi/o-, Gq-, and Gs-coupled receptors, culminating in development of the predictive algorithm of G protein selectivity.
30. TBXA2R (Thromboxane A2 receptor) up-regulates the activity of [this protein] by binding.
  Evidence (PMID 37742189; Homo sapiens, HEK-293A cell; Subtype(s): G15; Source: Martemyanov; Cell line: HEK293T (Martemyanov); % of 1' G protein subtype (GproteinDb merged): 18%): Here, we quantitatively measure the enzymatic activity of GPCRs in living cells and reveal the G protein selectivity of 124 GPCRs with the exact rank order of their G protein preference. Using this information, we establish a classification of GPCRs by functional selectivity, discover the existence of a G12/13-coupled receptor, G15-coupled receptors, and a variety of subclasses for Gi/o-, Gq-, and Gs-coupled receptors, culminating in development of the predictive algorithm of G protein selectivity.
31. TRHR (Thyrotropin-releasing hormone receptor) up-regulates the activity of [this protein] by binding.
  Evidence (PMID 9988720; Homo sapiens): Ga16 is phosphorylated in vivo by PMA and by TRH receptor stimulation
32. VIPR1 (Vasoactive intestinal polypeptide receptor 1) up-regulates the activity of [this protein] by binding.
  Evidence (PMID 37742189; Homo sapiens, HEK-293A cell; Subtype(s): G15; Source: Bouvier, Martemyanov; Cell line: HEK293T (Bouvier, Martemyanov); % of 1' G protein subtype (GproteinDb merged): 48%): Here, we quantitatively measure the enzymatic activity of GPCRs in living cells and reveal the G protein selectivity of 124 GPCRs with the exact rank order of their G protein preference. Using this information, we establish a classification of GPCRs by functional selectivity, discover the existence of a G12/13-coupled receptor, G15-coupled receptors, and a variety of subclasses for Gi/o-, Gq-, and Gs-coupled receptors, culminating in development of the predictive algorithm of G protein selectivity.
  Evidence (PMID 35302493; Homo sapiens, HEK-293A cell; Subtype(s): G15; Source: Bouvier, Martemyanov; Cell line: HEK293T (Bouvier, Martemyanov); % of 1' G protein subtype (GproteinDb merged): 48%): This study describes the development and validation of a genetically encoded ebBRET-based biosensor platform allowing live-cell mapping of GPCR-G protein coupling preferences covering 12 heterotrimeric G proteins. Profiling of 100 therapeutically relevant human GPCRs resulted in 1500 pathway-specific concentration-response curves and revealed a great diversity of coupling profiles ranging from exquisite selectivity to broad promiscuity.In our dataset, which is the first using unmodified GPCRs and Gα proteins (except for Gs), 29% of the receptors coupled to only one family, whereas others displayed more promiscuity by coupling to 2, 3, or 4 families (36%, 25%, and 10%, respectively).
33. VIPR2 (Vasoactive intestinal polypeptide receptor 2) up-regulates the activity of [this protein] by binding.
  Evidence (PMID 37742189; Homo sapiens, HEK-293A cell; Subtype(s): G15; Source: Martemyanov; Cell line: HEK293T (Martemyanov); % of 1' G protein subtype (GproteinDb merged): 3%): Here, we quantitatively measure the enzymatic activity of GPCRs in living cells and reveal the G protein selectivity of 124 GPCRs with the exact rank order of their G protein preference. Using this information, we establish a classification of GPCRs by functional selectivity, discover the existence of a G12/13-coupled receptor, G15-coupled receptors, and a variety of subclasses for Gi/o-, Gq-, and Gs-coupled receptors, culminating in development of the predictive algorithm of G protein selectivity.
34. PMAIP1 (Phorbol-12-myristate-13-acetate-induced protein 1) up-regulates the activity of [this protein] by phosphorylation.
  Evidence (PMID 9988720; Homo sapiens): Ga16 is phosphorylated in vivo by PMA and by TRH receptor stimulation

Regulated entity: GNA15 (part 4 of 4)
Identifier: P30679
Protein name: Guanine nucleotide-binding protein subunit alpha-15